Darifenacin
KEGG drug group DG00482

Class:
- Neuropsychiatric agent
- DG01491  Muscarinic cholinergic receptor antagonist
- Metabolizing enzyme substrate
- DG01644  CYP2D6 substrate
- DG02913  CYP3A4 substrate

Members:
- D03654  Darifenacin (USAN/INN)
- D01699  Darifenacin hydrobromide (JAN/USAN)  <US>

Comment:
- ATC code: G04BD10
